Variant: TOP3A mutation
KEGG variant 7156v1, Homo sapiens
Type: Loss of function
Gene: TOP3A  DNA topoisomerase 3-alpha isoform 1

## Variations
mutations; OmimVar: 601243

## Networks
Double-strand break repair (nt06506)

## Diseases
Autosomal recessive progressive external ophthalmoplegia (H01395)
Microcephaly, growth restriction, and increased sister chromatid exchange (H02492)

## References
Martin CA et al. Mutations in TOP3A Cause a Bloom Syndrome-like Disorder. Am J Hum Genet 103:221-231 (2018) doi:10.1016/j.ajhg.2018.07.001
Nicholls TJ et al. Topoisomerase 3alpha Is Required for Decatenation and Segregation of Human mtDNA. Mol Cell 69:9-23.e6 (2018) doi:10.1016/j.molcel.2017.11.033
